Interstitial retinol binding protein (IRBP) (UniProt Q28129, BMDBP01962, locus 28q18-q19)

Organism: Bos taurus
Type: enzyme
General function: Cell wall/membrane/envelope biogenesis

Associated metabolites
Vitamin A